Possible Homo sapiens genes, matched automatically to the figure's text: TF, TFPI, VWF, PLG, FDPS

Caption: Schematic illustration showing altered coagulation pathway proteins in polycystic ovary syndrome (PCOS). Cellular stimulation factors and proteins involved in blood coagulation pathways [intrinsic (top left), extrinsic (top right) and fibrinolytic system (bottom left)] are illustrated. Proteins increased in women with PCOS are indicated by upward red arrows (labelled ‘PCOS’) with the protein decreased in PCOS (prothrombin) indicated by a downward red arrow. Red dotted lines indicate the inhibitory actions of the proteins in blood coagulation pathways.
Paper: Metabolic consequences of obesity on the hypercoagulable state of polycystic ovary syndrome. Abu Saleh Md Moin, et al. Sci Rep. 2021;11:5320. PMC7935919, F3
Pathway figure: Schematic illustration showing altered coagulation pathway proteins in polycystic ovary syndrome (PCOS)
